SynGO synapse annotation of SYT17
Organism: Homo sapiens
Type: Gene Ontology causal activity model
Rationale: Figure 1: overexpression of a syt-17-pHluorin construct in 3DIV hippocampal neurons showed synaptotagmin-17 (SYT17) at dendritic puncta, co-localized with endosomal marker GFP-RAB5 (marker for early endosomes). Figure 7: to establish synaptic localization of SYT17, higher-resolution immunofluorescence labeling in 14 14DIV hippocampal neurons showed postsynaptic co-localization of endogenous AMPA receptors with overexpressed RAB5 and SYT17.. Experimental description: the cultured neurons were mice; "Primary hippocampal neurons (CA subfields) were harvested from newborn (P0) mice of both sexes and cultured" but the overexpressed construct was human. Doesn't matter much, mouse and human SYT17 proteins are nearly identical.

Annotated activities:
1. activity of SYT17 [cell-based assay, confocal microscopy, over expression analysis: PMID 31387992]
   occurs in: postsynapse (part of glutamatergic synapse (part of hippocampal formation)) [PMID 31387992]

Gene products: SYT17